Pathway: selenocysteinyl-tRNA(Sec) biosynthesis
Organism: Blochmanniella pennsylvanica (strain BPEN)

Class: Aminoacyl-tRNA biosynthesis

Sub-pathway: L-seryl-tRNA(Sec) from L-serine and tRNA(Sec)
Step 1 of 1: Serine--tRNA ligase, gene serS (BPEN_395), UniProt Q492S4, EC 6.1.1.11
  tRNA(Ser) + L-serine + ATP = L-seryl-tRNA(Ser) + AMP + diphosphate + H(+) [RHEA:12292]
  tRNA(Sec) + L-serine + ATP = L-seryl-tRNA(Sec) + AMP + diphosphate + H(+) [RHEA:42580]
  Location: Cytoplasm
  Function: Catalyzes the attachment of serine to tRNA(Ser). Is also able to aminoacylate tRNA(Sec) with serine, to form the misacylated tRNA L-seryl-tRNA(Sec), which will be further converted into selenocysteinyl-tRNA(Sec).
  Evidence for the pathway: by sequence model
